Pho85p/Pcl8p complex
Organism: Saccharomyces cerevisiae S288C
Source: CYC2008 curated catalogue

Subunits:
PCL8
PHO85

Method: Two-hybrid
References: PMID 9032248